Atp2c1 (MGI:MGI:1889008)
GO-CAM causal activity model. Organism: Mus musculus.

Annotated activities:
- Atp2c1 has P-type calcium transporter activity [author statement supported by traceable reference: PMID 10951186]
Other statements:
- Atp2c1 (located in Golgi apparatus) [direct assay: PMID 23840669]
- Atp2c1 (located in membrane) [author statement supported by traceable reference: PMID 10951186]